molybdopterin
organism not stated, Comparative Toxicogenomics Database, MeSH C022261

Molybdopterin results in increased activity of protein:
- SUOX, XDH (PMID 23595682)
